Gene cluster studied by experiment.
Organism: Anaerostipes hadrus DSM 3319
Genome: NZ_KB290658.1, 52148-63706
Loci: HMPREF0369_RS06055-HMPREF0369_RS13555 (HMPREF0369_01258-HMPREF0369_01267)
Evidence: recombinant protein expression
PMID: 33439065

Genes in order:

HMPREF0369_RS06055, 1-981 (+): transporter, TC 3.A.1.2.1
HMPREF0369_RS06060, 994-2316 (+): signal transduction protein, HATPase_c
HMPREF0369_RS06065, 2313-2981 (+): transcription factor, GerE,DBD-SUPERFAMILY + 0039939
HMPREF0369_RS06070, 2982-4301 (+): signal transduction protein, SBP_bac_1
HMPREF0369_RS06075, 4463-4897 (+): PTS fructose transporter subunit IIA
HMPREF0369_RS06080, 4918-5415 (+): PTS sugar transporter subunit IIB
HMPREF0369_RS06085, 5442-6296 (+): transporter, TC 4.A.6.1.19
HMPREF0369_RS06090, 6298-7134 (+): transporter, TC 4.A.6.1.15
HMPREF0369_RS06095, 7150-7434 (+): hypothetical protein
HMPREF0369_RS13555, 7516-11559 (+): CAZyme, CBM66 + GH32 + CBM66

Name of this entry: fructan degradation locus of Anaerostipes hadrus DSM 3319 (PUL0640).